Text mining of the figure suggests these Homo sapiens genes: LY96, CD14, TIRAP, TICAM2, MYD88, IRAK4, BTK, IRAK1, TICAM1, IRAK2, TOLLIP, TRAF6, PELI1, TAB1, TAB2, NR2C2, MAP3K14, CHUK, IRF3, IKBKB, MAPK8, MAPK14, NFKBIA, RELA, NFKB1, JUN, IRF7, LTA, CSF2, CSF3, IFNB1, IFNG, TNF, CXCL10, CCL2, IL1R1, TNFRSF1A, TNFAIP3, TRADD, CASP8, FADD, RIPK2, MAP2K4, ELK1, HMGB1, MAPK8IP3, UBE2V1, NFRKB, NFKBIL1, NFKBIB, CD80, HSPD1, CD86, HSPA1A, LY86, MUC13, MT-CO2, PPARA, PGLYRP1, UBE2N

Caption: Cultured astrocytes and microglia were stimulated with 5 µM imiquimod or 80 nM CpG-ODN 1826 or both. RNA was isolated at 6 hps, reverse transcribed and cDNA was analyzed for mRNA expression by quantitative real-time PCR analysis using TLR signaling pathway array. Genes are presented as a schematic of their protein’s involvement in the TLR signaling cascade or as genes transcribed following the signaling cascade. Increased mRNA expression of these genes in both microglia and astrocytes is indicated by green lettering, in astrocytes only by bold blue lettering and in microglia only by bold red lettering. Tlr4 mRNA was downregulated in microglia, while Tlr5 mRNA was downregulated in both microglia and astrocytes. Genes indicated in black lettering were not altered in either cell type and in grey lettering were not analyzed for mRNA expression.
Paper: Interactions between TLR7 and TLR9 agonists and receptors regulate innate immune responses by astrocytes and microglia. Niranjan B. Butchi, et al. Glia. ;58(6):650-664. PMC3767435, F2
Pathway figure: Interactions between TLR7 and TLR9 agonists and receptors regulate innate immune responses by astrocytes and microglia
